Design and workflow of the Cas12a‐based GBS genetic toolkit
A Cas12a Toolbox for Rapid and Flexible Group B Streptococcus Genomic Editing and CRISPRi
. G. H. Hillebrand, et al. Mol Microbiol. 2025 Sep 13;124(5). PMC12588400, F1

Design and workflow of the Cas12a‐based GBS genetic toolkit. Plasmid maps and workflows of the Cas12a‐based genetic toolkit for Group B Streptococcus. The two shuttle vectors—pGBSedit (encoding wild type Cas12a) and pGBScrispri (encoding catalytically inactive dCas12a)—carry a Pxyl/tet‐inducible promoter upstream of the cas12a/dcas12a gene, a constitutive TetR repressor, and an Esp3I‐flanked spacer insertion site; pGBSedit also includes a unique XhoI site for cloning homology arms. Three experimental protocols are illustrated: (1) template‐less mutagenesis, where Cas12a‐induced double‐strand breaks are repaired via the native alternative end‐joining pathway to generate variable indels; (2) inducible CRISPR interference, in which dCas12a binding to the target locus upon anhydrotetracycline (aTC) induction leads to targeted gene knockdown; and (3) homology‐directed repair mutagenesis, in which an editing template directs precise genomic insertions or deletions followed by aTC selection
